Thyroid Cancer Risk Factors in Children with Thyroid Nodules: A One-Center Study
Thyroid Cancer Risk Factors in Children with Thyroid Nodules: A One-Center Study. Iwona Ben-Skowronek, et al. J Clin Med. 2021 Oct;10(19):4455. PMC8509812, F1

Diagnostic pathway for patients with thyroid nodules. FNAB- Fine needle aspiration biopsy; TBSRTC-The Bethesda System for Reporting. Thyroid Cytopathology.
